A lipid-related gene of Drosophila melanogaster (LIPID MAPS Proteome Database).

Catalytic Activity: Palmitoyl-CoA + [protein]-L-cysteine = [protein]-S-palmitoyl-L-cysteine + CoA.
Similarity: Belongs to the DHHC palmitoyltransferase family.
Similarity: Contains 1 DHHC-type zinc finger.
Similarity: Contains DHHC-type zinc finger.
GO function: protein-cysteine S-palmitoyltransferase activity (ISS); zinc ion binding (IEA)
GO process: lateral inhibition (IMP); protein palmitoylation (ISS)
GO component: endoplasmic reticulum (IDA); integral component of membrane (IEA)
Domains: Zinc finger, DHHC-type, palmitoyltransferase

The entry described above is Dnz1, DNZDHHC/NEW1 zinc finger protein 11 (Drosophila melanogaster).